Relations of Homo sapiens RNF103-CHMP3 in Comparative Toxicogenomics Database, through Pathway Commons

RNF103-CHMP3 is affected by 17beta-estradiol [PMID 31614463]; 4,4'-sulfonyldiphenol [PMID 31601247]; Diallyl sulfide [PMID 36758788]; Licochalcone B [PMID 33647349]; N(alpha)-methyl-L-tryptophan [PMID 31054353]; iron dichloride [PMID 35984750]; ozone [PMID 35430440].